lactobiono-1,5-lactone (cpd38339) in ModelSEED biochemistry

formula C12H20O11, charge 0; SMILES O=C1O[C@H](CO)[C@@H](O[C@@H]2O[C@H](CO)[C@H](O)[C@H](O)[C@H]2O)[C@H](O)[C@H]1O; InChIKey FSICMNGKCHFHGP-AMTLMPIISA-N

ChEBI 143068

Formed in:
- O2 + beta-Lactose => H2O2 + lactobiono-1,5-lactone (rxn54650)
Consumed in:
- H2O + lactobiono-1,5-lactone <=> H+ + lactobionate (rxn54651)